Organism: Staphylococcus aureus (strain JH9)

Member: Phosphatidylglycerol--prolipoprotein diacylglyceryl transferase, gene lgt (SaurJH9_0785), UniProt A5IQW5, EC 2.5.1.145
  L-cysteinyl-[prolipoprotein] + a 1,2-diacyl-sn-glycero-3-phospho-(1'-sn-glycerol) = an S-1,2-diacyl-sn-glyceryl-L-cysteinyl-[prolipoprotein] + sn-glycerol 1-phosphate + H(+) [RHEA:56712]
  Location: Cell membrane; Multi-pass membrane protein
  Evidence for the pathway: by sequence model

Pathway: lipoprotein biosynthesis (diacylglyceryl transfer) (protein modification) in Staphylococcus aureus (strain JH9).
